bacterioruberin biosynthesis

Organisms with evidence: Haloarcula japonica, Dietzia sp. CQ4
Source: MetaCyc
The source copy stores no step order; order and directions below are inferred from shared metabolites.

Reaction steps:
1. prenyl diphosphate + all-trans-lycopene + H2O => dihydroisopentenyldehydrorhodopin + diphosphate (EC 2.5.1.150; RXN-19167)
   enzyme: lycopene elongase/1,2-hydratase [Haloarcula japonica], encoded by lyeJ (C444_12922)
   enzyme: lycopene elongase [Dietzia sp. CQ4], encoded by lbtBC (A1XI30) + lbtA (A1XI29)
2. dihydroisopentenyldehydrorhodopin + an oxidized unknown electron carrier => isopentenyldehydrorhodopin + a reduced unknown electron carrier (EC 1.3.99.37; RXN-16703)
   enzyme: dihydroisopentenyldehydrorhodopin 3,4-desaturase [Haloarcula japonica], encoded by crtD (C444_12917)
   enzyme: 1-hydroxy-2-isopentenylcarotenoid 3,4-desaturase [Dietzia sp. CQ4], encoded by lbtBC (A1XI30) + lbtA (A1XI29)
3. prenyl diphosphate + isopentenyldehydrorhodopin + H2O => dihydrobisanhydrobacterioruberin + diphosphate (EC 2.5.1.150; RXN-19166)
   enzyme: isopentenyldehydrorhodopin elongase/1,2-hydratase [Haloarcula japonica], encoded by lyeJ (C444_12922)
   enzyme: lycopene elongase [Dietzia sp. CQ4], encoded by lbtBC (A1XI30) + lbtA (A1XI29)
4. dihydrobisanhydrobacterioruberin + an oxidized unknown electron carrier => bisanhydrobacterioruberin + a reduced unknown electron carrier (EC 1.3.99.37; RXN-16704)
   enzyme: 1-hydroxy-2-isopentenylcarotenoid 3,4-desaturase [Dietzia sp. CQ4], encoded by lbtBC (A1XI30) + lbtA (A1XI29)
   enzyme: dihydrobisanhydrobacterioruberin 3,4-desaturase [Haloarcula japonica], encoded by crtD (C444_12917)
5. bisanhydrobacterioruberin + H2O => monoanhydrobacterioruberin (RXN-16710)
   enzyme: bisanhydrobacterioruberin hydratase [Haloarcula japonica], encoded by cruF (C444_12927)
6. monoanhydrobacterioruberin + H2O => bacterioruberin (RXN-16709)
   enzyme: bisanhydrobacterioruberin hydratase [Haloarcula japonica], encoded by cruF (C444_12927)

Genes (5): lyeJ, lbtBC, lbtA, crtD, cruF

Identifier: PWY-7944
Pathway class: C50 Carotenoid Biosynthesis
Expected taxonomic range: Archaea
